Modulation by Mtb of host immune system

Organism: Homo sapiens
Source: Reactome R-HSA-9637628; GO: symbiont-mediated perturbation of host defense response (GO:0052031)

Mtb enhances its chances for being taken up by a phagocyte by blocking adaptive immune responses, as well as other innate immune system responses. Components of the bacterial cell wall also specifically promote phagocytosis via both the opsonic pathway and the presentation of adhesins (Esparza et al. 2015).
Evidence (PubMed): 25359607

Part of: Infection with Mycobacterium tuberculosis

Steps, following the curated links (steps without a link are placed after those that make their inputs):

Step 1: EsxA translocates from Mtb cytosol to the host's ER
Inputs: EsxA [cytosol]
Outputs: EsxA [endoplasmic reticulum lumen]
Mtb secreted 6 kDa early secretory antigenic target (EsxA) succeeds in entering the endoplasmic reticulum of host macrophages by an unknown mechanism (Sreejit et al. 2014).
Evidence (PubMed): 25356553
Followed by: step 3

Step 2: EsxA binds TLR2
Inputs: TLR2 [plasma membrane] + EsxA [cytosol]
Outputs: EsxA:TLR2 [plasma membrane]
Mtb secreted Mtb 6 kDa early secretory antigenic target (EsxA) binds to toll-like-receptor 2 (TLR2), inhibiting the human immune reponse (Pathak et al. 2007).
Where:
  EsxA:TLR2 = complex of TLR2, EsxA
Evidence (PubMed): 17486091

Step 3: EsxA binds B2M
Inputs: B2M(21-119) + EsxA
Outputs: EsxA:B2M
Location: endoplasmic reticulum lumen
Mtb 6 kDa early secretory antigenic target (EsxA) binds to freely available human beta-2-microglobulin (B2M) in the endoplasmic reticulum lumen, inhibiting the loading of antigen-derived peptides to B2M, a component of the class I major histocompatibility complex (MHC-I complex) (Sreejit et al. 2014).
Where:
  EsxA:B2M = complex of B2M(21-119), EsxA
Evidence (PubMed): 25356553

Step 4: PstS1 binds MRC1
Inputs: MRC1 [plasma membrane] + PstS1 [peptidoglycan-based cell wall]
Outputs: PstS1:MRC1 [plasma membrane]
Human macrophage mannose receptor (MRC1) recognizes Mtb by binding to phosphate-binding protein PstS1 (PstS1), which contains two molecules of mannose (Esparza et al. 2015).
Where:
  PstS1:MRC1 = complex of MRC1, PstS1
Evidence (PubMed): 25359607

Step 5: Rv2779c binds TLR2
Inputs: Rv2779c (aldR) [cytosol] + TLR2 [plasma membrane]
Outputs: Rv2779c:TLR2 [plasma membrane]
Mtb Rv2779c protein binds to toll-like-receptor 2 (TLR2), inhibiting the human immune reponse (Liu et al. 2015).
Where:
  Rv2779c:TLR2 = complex of Rv2779c (aldR), TLR2
Evidence (PubMed): 26166760

Step 6: PtpA binds Ubiquitin
Inputs: PtpA + ubiquitin
Outputs: PtpA:Ub
Location: cytosol
Protein-tyrosine phosphatase (PtpA) binds human ubiquitin (Ub), which is necessary for its phosphatase activity (Wang et al. 2015).
Where:
  ubiquitin = any of RPS27A(1-76), UBA52(1-76), UBB(1-76), UBB(77-152), UBB(153-228), UBC(1-76), UBC(77-152), UBC(153-228), UBC(229-304), UBC(305-380), UBC(381-456), UBC(457-532), UBC(533-608), UBC(609-684)
  PtpA:Ub = complex of PtpA, ubiquitin
Evidence (PubMed): 25642820
Leads on, in another pathway, to: PtpA:Ub dephosphorylates p-Y133-VPS33B (in Prevention of phagosomal-lysosomal fusion)

Participating genes (7): B2M, MRC1, RPS27A, TLR2, UBA52, UBB, UBC
Mycobacterium tuberculosis H37Rv genes: aldR, esxA, pstS1, ptpA